RHEA:54472: 1-octadecanoyl-2-nonanoyl-sn-glycero-3-phosphocholine + H2O = nonanoate + 1-octadecanoyl-sn-glycero-3-phosphocholine + H(+)

Left side:
- 1-octadecanoyl-2-nonanoyl-sn-glycero-3-phosphocholine: CHEBI:138214; formula C35H70NO8P, charge 0; SMILES CCCCCCCCCCCCCCCCCC(=O)OC[C@H](COP(=O)([O-])OCC[N+](C)(C)C)OC(=O)CCCCCCCC
- H2O [water]: CHEBI:15377; formula H2O, charge 0; SMILES O
Right side:
- nonanoate: CHEBI:32361; formula C9H17O2, charge -1; SMILES CCCCCCCCC(=O)[O-]
- 1-octadecanoyl-sn-glycero-3-phosphocholine [1-stearoyl-sn-glycero-3-phosphocholine]: CHEBI:73858; formula C26H54NO7P, charge 0; SMILES CCCCCCCCCCCCCCCCCC(=O)OC[C@@H](O)COP(=O)([O-])OCC[N+](C)(C)C
- H(+) [hydron]: CHEBI:15378; formula H, charge 1; SMILES [H+]
Reaction SMILES (left to right): CCCCCCCCCCCCCCCCCC(=O)OC[C@H](COP(=O)([O-])OCC[N+](C)(C)C)OC(=O)CCCCCCCC.[H]O[H]>>CCCCCCCCC(=O)[O-].CCCCCCCCCCCCCCCCCC(=O)OC[C@@H](O)COP(=O)([O-])OCC[N+](C)(C)C.[H+]
Status: approved, chemically balanced.

Enzymes curated in Swiss-Prot (3 proteins, 3 organisms):
- Mus musculus (Mouse): Abhd3, Phospholipase ABHD3 (Q91ZH7; physiological direction left-to-right; experimental; PMID:21926997)
- Bos taurus (Bovine): ABHD3, Phospholipase ABHD3 (Q0VC00; physiological direction left-to-right; by similarity)
- Homo sapiens (Human): ABHD3, Phospholipase ABHD3 (Q8WU67; physiological direction left-to-right; by similarity)

Literature: PMID:21926997
